Reaction: 3-Oxostearoyl-[acp] + NADPH + H+ <=> (3R)-3-Hydroxyoctadecanoyl-[acyl-carrier protein] + NADP+
KEGG reaction R07763

[Equation]
3-Oxostearoyl-[acp] + NADPH + H+ <=> (3R)-3-Hydroxyoctadecanoyl-[acyl-carrier protein] + NADP+

[Compounds]
* NADPH (C00005, C21H30N7O17P3)
* NADP+ (C00006, C21H29N7O17P3)
* H+ (C00080, H)
* 3-Oxostearoyl-[acp] (C16219, C18H33O2SR)
* (3R)-3-Hydroxyoctadecanoyl-[acyl-carrier protein] (C16220, C18H35O2SR)

[Substrate-product pairs]
* NADPH / NADP+ (RC00001)
* 3-Oxostearoyl-[acp] / (3R)-3-Hydroxyoctadecanoyl-[acyl-carrier protein] (RC00029)

[Pathways]
* Fatty acid biosynthesis (map00061)
* Metabolic pathways (map01100)
* Fatty acid metabolism (map01212)

[Enzymes]
* 3-oxoacyl-[acyl-carrier-protein] reductase (EC 1.1.1.100)
* (EC 2.3.1.-)

[Orthologs]
* 3-oxoacyl-[acyl-carrier protein] reductase (fabG, OAR1, K00059): budding yeast OAR1; Arabidopsis AT1G24360, AT3G03980, AT3G04000, AT4G13180, AT5G18210; E. coli fabG
* fatty acid synthase, bacteria type (fas, K11533)
